Relations of Homo sapiens SNORA9 in Comparative Toxicogenomics Database, through Pathway Commons

SNORA9 is affected by 17beta-estradiol [PMID 31614463]; cisplatin [PMID 27392435]; doxorubicin [PMID 29803840]; versicolorin A [PMID 32106047].